small nucleolar RNA SNORD53/92
KEGG ortholog K26306
Symbol: SNORD53_92

Functional classification
  KEGG Orthology (KO) > Brite Hierarchies > Protein families: genetic information processing > Ribosome biogenesis
  KEGG Orthology (KO) > Brite Hierarchies > RNA family > Non-coding RNAs
  Ribosome biogenesis > Related small nucleolar RNAs > Box C/D snoRNAs > SnoRNAs act as guides for 2'-O-ribose methylation
  Non-coding RNAs > Small nucleolar RNA

Genes in model organisms
  Homo sapiens (human): SNORD53B, SNORD53, SNORD92
  Mus musculus (house mouse): Snord53, Snord92, Gm22858
  Drosophila melanogaster (fruit fly): Dmel_CR43582
  Caenorhabditis elegans (nematode): F01D5.12, F01D5.14
  Arabidopsis thaliana (thale cress): AT3G21805, AT4G06240, SNOR37-2
  Rattus norvegicus (rat): Snord53, Snord53b, Snord92

References
  Kiss-Laszlo Z et al. Site-specific ribose methylation of preribosomal RNA: a novel function for small nucleolar RNAs. Cell 85:1077-88 (1996) PMID:8674114
  Chen CL et al. The high diversity of snoRNAs in plants: identification and comparative study of 120 snoRNA genes from Oryza sativa. Nucleic Acids Res 31:2601-13 (2003) PMID:12736310
